Text mining of the figure suggests these Homo sapiens genes: TLR4, TGFBR2, TGFBR1, SMAD2, SMAD3, SMAD7, SMAD4

Caption: Schematic diagram of myocardial fibrosis signaling pathway (By Figdraw)
Paper: Traditional Chinese medicine compounds modulate signaling pathways to improve cardiac-related pathology. Luwen Zhang, et al. Front Pharmacol. 2025;16(NA). PMC12000890, F1
Pathway figure: Traditional Chinese medicine compounds modulate signaling pathways to improve cardiac-related pathology
